Hsd3b2, hydroxy-delta-5-steroid dehydrogenase, 3 beta- and steroid delta-isomerase 2 (Mus musculus)

Lipid-related gene in the LIPID MAPS Proteome Database (LMP002821). Gene ID 15493. UniProt P26149.

Synonyms: -
Map Location: 3 F2.2 3 42.85 cM
EC Number: 1.1.1.145
Catalytic Activity: A 3-beta-hydroxy-Delta(5)-steroid + NAD(+) = a 3-oxo-Delta(5)-steroid + NADH.
Catalytic Activity: A 3-oxo-Delta(5)-steroid = a 3-oxo-Delta(4)- steroid.
Function: 3-beta-HSD is a bifunctional enzyme, that catalyzes the oxidative conversion of Delta(5)-ene-3-beta-hydroxy steroid, and the oxidative conversion of ketosteroids. The 3-beta-HSD enzymatic system plays a crucial role in the biosynthesis of all classes of hormonal steroids.
Pathway: Lipid metabolism; steroid biosynthesis.
Similarity: Belongs to the 3-beta-HSD family. {ECO:0000305}.
Subcellular Location: Endoplasmic reticulum membrane; Single-pass membrane protein. Mitochondrion membrane; Single-pass membrane protein.
Tissue Specificity: Liver and kidney.
KEGG pathways: Ovarian steroidogenesis; Steroid hormone biosynthesis
GO function: 3-beta-hydroxy-delta5-steroid dehydrogenase activity (IEA); steroid delta-isomerase activity (IEA)
GO process: steroid biosynthetic process (IEA)
GO component: endoplasmic reticulum (IEA); integral component of membrane (IEA); mitochondrion (IEA)
Domains: 3-beta hydroxysteroid dehydrogenase/isomerase; NAD(P)-binding domain